A drug

Properties:
  Formula: C56H70N9O23S. Na. 2H2O
  Exact mass: 1327.4414
  Mol weight: 1328.29

Efficacy:
  Antifungal, Cell wall biosynthesis inhibitor

Targets:
  beta-1,3-glucan synthase

Pathways of the targets:
  Starch and sucrose metabolism (ko00500)

Interactions:
  DDI search

The drug described above: Micafungin sodium hydrate (JAN)
KEGG drug D11010

Classification:
  Anatomical Therapeutic Chemical (ATC) classification > J ANTIINFECTIVES FOR SYSTEMIC USE > J02 ANTIMYCOTICS FOR SYSTEMIC USE > J02A ANTIMYCOTICS FOR SYSTEMIC USE > J02AX Other antimycotics for systemic use > J02AX05 Micafungin
  Therapeutic category of drugs in Japan > 6  Agents against pathologic organisms and parasites > 61  Antibiotics > 617  Acting mainly on mold > 6179  Others
  Antimicrobials > Antifungals > Cell membrane function inhibitor > Echinocandin

Comment:
  Echinocandins
  Therapeutic category: 6179
  ATC code: J02AX05
  Chemical structure group: DG00637
  Product (DG00637): D02465<JP/US> D11010<JP>

Cross-references:
  PubChem: 346930788
